coclaurine
Homo sapiens, Comparative Toxicogenomics Database, MeSH C004690

Effects on cell and tissue processes:
- coclaurine inhibits the reaction [[osteum affects triglyceride metabolic process] which results in increased abundance of Triglycerides], in Hep G2 Cells (PMID 33596472)
